microRNA: hsa-miR-151a-5p
Species: Homo sapiens
Database: miRTarBase
Content: experimentally tested microRNA to target interactions; genes are those of the organism named

Repressed targets with strong evidence (11):
- ARHGDIA (Rho GDP dissociation inhibitor alpha): qRT-PCR, Luciferase reporter assay, Western blot (site CCACAGGCCCAGCCTCCTCGG); Luciferase reporter assay, qRT-PCR, Western blot; Immunohistochemistry, Luciferase reporter assay, Western blot (site AGGCCC---AGCCTCCTCG); PMID 20305651, 22928040, 26761212
- CASZ1 (castor zinc finger 1): Luciferase reporter assay, qRT-PCR, Western blot; PMID 22928040
- E2F6 (E2F transcription factor 6): Luciferase reporter assay; PMID 20445018
- IL1RAPL1 (interleukin 1 receptor accessory protein like 1): Luciferase reporter assay, qRT-PCR, Western blot; PMID 22928040
- MPL (MPL proto-oncogene, thrombopoietin receptor): Luciferase reporter assay, Western blot; PMID 20445018
- MT-CYB (mitochondrially encoded cytochrome b): qRT-PCR, Western blot; PMID 26626315
- N4BP1 (NEDD4 binding protein 1): Luciferase reporter assay; Luciferase reporter assay, qRT-PCR, Western blot; PMID 20445018, 22928040
- NPTX1 (neuronal pentraxin 1): Luciferase reporter assay (site CUCCGUUUGCAUGUUCCUCGG); PMID 37384727
- SMARCA5 (SNF2 related chromatin remodeling ATPase 5): Luciferase reporter assay, qRT-PCR; PMID 27385001
- SOX17 (SRY-box transcription factor 17): Luciferase reporter assay; PMID 26277621
- TP53 (tumor protein p53): ChIP-seq, Luciferase reporter assay, qRT-PCR, Western blot; PMID 27191259

Weak evidence from CLASH, PMID 23622248 (15):
- AGO1 (argonaute RISC component 1)
- ATP5F1B (ATP synthase F1 subunit beta)
- CCT5 (chaperonin containing TCP1 subunit 5)
- EIF4G2 (eukaryotic translation initiation factor 4 gamma 2)
- HSPA8 (heat shock protein family A (Hsp70) member 8)
- MAD2L1BP (MAD2L1 binding protein)
- NOP10 (NOP10 ribonucleoprotein)
- NUFIP2 (nuclear FMR1 interacting protein 2)
- SKP1 (S-phase kinase associated protein 1)
- SLC15A4 (solute carrier family 15 member 4)
- SMYD1 (SET and MYND domain containing 1)
- SNRNP200 (small nuclear ribonucleoprotein U5 subunit 200)
- SNX11 (sorting nexin 11)
- TBC1D10B (TBC1 domain family member 10B)
- ZNF296 (zinc finger protein 296)

Weak evidence from HITS-CLIP, PMID 19536157 (1):
CBLB

Weak evidence from HITS-CLIP, PMID 23313552 (6):
LYRM4, YME1L1, MANSC1, KRT80, GARIN1A, UBE2Z

Weak evidence from HITS-CLIP, PMID 28735896 (1):
- GPER1 (G protein-coupled estrogen receptor 1)

Weak evidence from PAR-CLIP, PMID 20371350 (4):
- AKT2 (AKT serine/threonine kinase 2)
- CDC50B (cell division cycle 50 P4-ATPase accessory subunit B)
- CRMP1 (collapsin response mediator protein 1)
- SLPI (secretory leukocyte peptidase inhibitor)

Weak evidence from PAR-CLIP, PMID 21572407 (2):
PPP1R3B RAB5IF

Weak evidence from PAR-CLIP, PMID 23446348 (2):
- FKBP1A (FKBP prolyl isomerase 1A)
- GDI1 (GDP dissociation inhibitor 1)

Weak evidence from PAR-CLIP, PMID 23592263 (6):
- BCL7A (BAF chromatin remodeling complex subunit BCL7A)
- ERGIC2 (ERGIC and golgi 2)
- LGALS3BP (galectin 3 binding protein)
- RFX2 (regulatory factor X2)
- SLC39A9 (solute carrier family 39 member 9)
- SLC6A1 (solute carrier family 6 member 1)

Weak evidence from PAR-CLIP, PMID 24398324 (1):
- BARX1 (BARX homeobox 1)

Weak evidence from PAR-CLIP, PMID 26701625 (15):
ADIRF, ALDOA, ATPAF1, CAMTA2, CAPN1, CBX6, MEPCE, OGDH, PABPN1, PLEKHM1, SPEF1, STK35, TMUB1, UNC93B1, ZNF469

Weak evidence from PAR-CLIP, PMID 27292025 (1):
- ERGIC1 (endoplasmic reticulum-golgi intermediate compartment 1)

Weak evidence from Sequencing, PMID 20371350 (14):
CCT3, FHIP2A, GPN1, HOXA3, PDZD8, PELI2, R3HDM4, RAB14, SERTAD2, SETD1B, SOX4, SPEN, SPIRE1, ZNF512

Weak evidence from TRAP, PMID 24510096 (1):
- MYC (MYC proto-oncogene, bHLH transcription factor)
